two pore calcium channel protein 3
KEGG ortholog K16897
Symbol: TPCN3
